SynGO synapse annotation of Lats1
GO-CAM causal activity model. Organism: Rattus norvegicus.
Rationale: Lats1 is colocalized with PSD-95 at DIV18 (Fig. 7A) and, upon overexpression, Flag-tagged Lats1 co-localizes with GFP-actin in spines (Fig. 7F).. Experimental description: "Dissociated cultures of primary hippocampal neurons were prepared from E18 Sprague-Dawley rat embryos..." (p. 726) Commercial antibody Lats1 (1:2,000; NBP1-86860; Novus Biologicals). "At 18 DIV, endogenous Lats1 was enriched in spines and overlapped with PSD-95 punctate (Fig. 7 A). No antibody cross-reactivity with exogenously expressed Lats2 was detected (Fig. S3A)..." (p. 721). Reviewed UniProt-Accs are only available for Human (O95835) and Mouse (Q8BYR2).

Annotated activities:
1. activity of Lats1 [cell-based assay, confocal microscopy, immunodetection assay, over expression analysis: PMID 29317530]
   occurs in: postsynapse (part of glutamatergic synapse (part of hippocampal formation)) [PMID 29317530]

Gene products: Lats1